Organism: Homo sapiens
Source: OmniPath curated transcription factor targets

Targets, with the resources that list them (2):
- PPARGC1B (PPARG coactivator 1 beta): KEGG
- RPS6 (ribosomal protein S6): KEGG

Transcription factor: UCP1 (uncoupling protein 1)
